MNXR172614: reaction in the MetaNetX namespace

Reaction: BSA-Kynurenine-Complex (MNXM1100047) = L-kynurenine (MNXM733142) + Bovine serum albumin (MNXM741632)
Not balanced or not checked.
Compounds:
- BSA-Kynurenine-Complex (MNXM1100047; sabiorkM:30674)
- L-kynurenine (MNXM733142; chebi:57959), C10H12N2O3, charge 0, SMILES NC1=CC=CC=C1C(=O)C[C@H]([NH3+])C(=O)[O-]
- Bovine serum albumin (MNXM741632; sabiorkM:20748)

The same reaction in each source database:
- SABIO-RK 14790: L-Kynurenine + Bovine serum albumin = BSA-Kynurenine-Complex
